Chlorides
Cavia porcellus, Comparative Toxicogenomics Database, MeSH D002712

Interactions in context:
- CFTR protein affects the transport of Chlorides (PMID 8886418)
